Curated chemical-gene interactions, Comparative Toxicogenomics Database
Organism: Mus musculus

The compound results in increased expression of mRNA:
- Il6, Pik3r1, Pparg, Slc2a4, Tnf (PMID 21870829)

The compound results in decreased expression of mRNA:
- Fasn, Hmgcr (PMID 21870829)

The compound results in increased expression of protein:
- Ifng, Il2 (PMID 27378625)

The compound results in decreased expression of protein:
- Il10, Il4 (PMID 27378625)

The compound results in decreased activity of protein:
- Arg1 (PMID 27378625)

The compound results in increased activity of protein:
- Cat (PMID 27378625)

The compound results in decreased secretion of protein:
- Vegfa (PMID 27378625)

Interactions in context:
- the compound inhibits the reaction [Aluminum Chloride results in increased expression of ALOX5 mRNA] (PMID 18482095)
- the compound inhibits the reaction [Aluminum Chloride results in increased expression of ALOX5 protein] (PMID 18482095)
- the compound inhibits the reaction [Aluminum Chloride results in increased expression of APP protein] (PMID 18482095)
- the compound inhibits the reaction [Aluminum Chloride results in increased expression of APP protein modified form] (PMID 18482095)
- the compound inhibits the reaction [Tetradecanoylphorbol Acetate inhibits the reaction [CAT protein results in increased metabolism of Hydrogen Peroxide]] (PMID 22036979)
- the compound inhibits the reaction [Tetradecanoylphorbol Acetate results in decreased activity of CAT protein] (PMID 22036979)
- the compound inhibits the reaction [Lipopolysaccharides results in increased secretion of CCL2 protein] (PMID 31306686)
- [Resveratrol co-treated with Catechin co-treated with the compound] results in decreased expression of CCL2 mRNA (PMID 16806235)
- [Resveratrol co-treated with Catechin co-treated with the compound] results in decreased expression of CCL3 mRNA (PMID 16806235)
- [Resveratrol co-treated with Catechin co-treated with the compound] results in decreased expression of CCL4 mRNA (PMID 16806235)
- [Resveratrol co-treated with Catechin co-treated with the compound] results in decreased expression of CCR1 mRNA (PMID 16806235)
- [Resveratrol co-treated with Catechin co-treated with the compound] results in decreased expression of CCR2 mRNA (PMID 16806235)
- [Resveratrol co-treated with Catechin co-treated with the compound] results in decreased expression of CCR4 mRNA (PMID 16806235)
- [Resveratrol co-treated with Catechin co-treated with the compound] results in decreased expression of CD4 mRNA (PMID 16806235)
- [Resveratrol co-treated with Catechin co-treated with the compound] results in decreased expression of CD68 mRNA (PMID 16806235)
- the compound inhibits the reaction [Aluminum Chloride results in decreased expression of CHAT protein] (PMID 18482095)
- [the compound co-treated with Zymosan] results in increased expression of COX2 protein (PMID 30481570)
- the compound inhibits the reaction [Zymosan results in increased expression of COX2 protein] (PMID 30481570)
- [Resveratrol co-treated with Catechin co-treated with the compound] results in decreased expression of EDN1 mRNA (PMID 16806235)
- the compound inhibits the reaction [Acetaminophen results in increased expression of F3 protein] (PMID 27720869)
- the compound inhibits the reaction [Acetaminophen results in increased activity of GPT protein] (PMID 27720869)
- the compound inhibits the reaction [Tetradecanoylphorbol Acetate inhibits the reaction [GSR protein results in increased oxidation of NADP]] (PMID 22036979)
- the compound inhibits the reaction [Tetradecanoylphorbol Acetate results in decreased activity of GSR protein] (PMID 22036979)
- [Resveratrol co-treated with Catechin co-treated with the compound] results in decreased expression of HAVCR2 mRNA (PMID 16806235)
- the compound inhibits the reaction [Acetaminophen results in increased expression of IL1B protein] (PMID 27720869)
- the compound inhibits the reaction [Acetaminophen results in increased expression of IL6 protein] (PMID 27720869)
- the compound inhibits the reaction [Acetaminophen results in increased phosphorylation of MAPK1 protein] (PMID 27720869)
- the compound inhibits the reaction [Acetaminophen results in increased phosphorylation of MAPK3 protein] (PMID 27720869)
- the compound inhibits the reaction [Tetradecanoylphorbol Acetate promotes the reaction [MPO protein results in increased metabolism of Hydrogen Peroxide]] (PMID 22036979)
- the compound inhibits the reaction [Tetradecanoylphorbol Acetate results in increased activity of MPO protein] (PMID 22036979)
- the compound inhibits the reaction [Lipopolysaccharides results in increased expression of NOS2 protein] (PMID 31306686)
- the compound inhibits the reaction [Lipopolysaccharides results in increased expression of PTGS2 protein] (PMID 31306686)
- the compound inhibits the reaction [Tetradecanoylphorbol Acetate results in increased expression of PTGS2 protein] (PMID 22036979)
- the compound inhibits the reaction [Acetaminophen results in increased phosphorylation of RAF1 protein] (PMID 27720869)
- the compound inhibits the reaction [Acetaminophen results in increased expression of SERPINE1 protein] (PMID 27720869)
- the compound inhibits the reaction [Lipopolysaccharides results in increased secretion of TNF protein] (PMID 31306686)
- the compound inhibits the reaction [Tetradecanoylphorbol Acetate results in increased secretion of TNF protein] (PMID 22036979)
- the compound inhibits the reaction [Tetradecanoylphorbol Acetate promotes the reaction [XDH protein results in increased chemical synthesis of Uric Acid]] (PMID 22036979)
- the compound inhibits the reaction [Tetradecanoylphorbol Acetate results in increased activity of XDH protein] (PMID 22036979)

Effects on cell and tissue processes:
- the compound results in increased apoptotic process, in Peritoneal Cavity (PMID 27378625)
- [[the compound results in increased catechol oxidase activity] which results in increased peptide cross-linking] which results in increased metabolism of and results in decreased susceptibility to Ovalbumin, in Immune System (PMID 29170047)
- [[the compound results in increased catechol oxidase activity] which results in increased peptide cross-linking] which results in increased metabolism of and results in decreased susceptibility to Ovalbumin, in Spleen, Leukocytes, Cells, Cultured (PMID 29170047)
- the compound results in decreased cell population proliferation, in 3T3 Cells (PMID 23516517)
- the compound results in decreased cell population proliferation, in Breast, Cell Line, Tumor (PMID 27378625)
- the compound affects glycerol transmembrane transport, in 3T3-L1 Cells, Adipocytes (PMID 31306686)
- [the compound affects glycerol transmembrane transport] which results in decreased export of Glycerol, in 3T3-L1 Cells, Adipocytes (PMID 31306686)
- the compound inhibits the reaction [Acetaminophen results in increased L-aspartate:2-oxoglutarate aminotransferase activity], in Serum (PMID 27720869)
- the compound results in decreased lipid biosynthetic process, in 3T3-L1 Cells, Adipocytes (PMID 31306686)
- the compound inhibits the reaction [Acetaminophen results in increased lipid catabolic process], in Liver (PMID 27720869)
- the compound inhibits the reaction [Griseofulvin results in increased lipid catabolic process], in Liver (PMID 24523661)
- the compound results in decreased lipid catabolic process, in Spleen (PMID 27378625)
- the compound results in increased lipid catabolic process, in Peritoneal Cavity (PMID 27378625)
- the compound results in increased macrophage activation, in Peritoneal Cavity (PMID 27378625)
- the compound results in increased macrophage migration, in Peritoneal Cavity (PMID 27378625)
- the compound inhibits the reaction [[Lipopolysaccharides results in increased prostaglandin biosynthetic process] which results in increased abundance of Dinoprostone], in RAW 264.7 Cells, Macrophages (PMID 31306686)
- the compound inhibits the reaction [Carbamazepine metabolite results in increased protein modification process], in Liver, Microsomes (PMID 8723729)
- the compound inhibits the reaction [Hydrogen Peroxide results in increased reactive oxygen species biosynthetic process], in RAW 264.7 Cells, Macrophages, Intracellular Space (PMID 31306686)
- the compound inhibits the reaction [Lipopolysaccharides results in increased reactive oxygen species biosynthetic process], in RAW 264.7 Cells, Macrophages, Intracellular Space (PMID 31306686)
- the compound results in increased superoxide dismutase activity, in Peritoneal Cavity (PMID 27378625)
- the compound results in increased triglyceride biosynthetic process, in 3T3-L1 Cells, Adipocytes (PMID 31306686)

Compound: caffeic acid (MeSH C040048)
